Organism: Bos taurus
Source: PhosphoSitePlus regulatory sites

Modified sites with a known effect (1):
- T129 phosphorylation: FEKLEAItDEENDML | domain Fer2 | function: molecular association, regulation | protein binding: CYP11A1 (induced) | PMID 15751958; 17358057

Protein: FDX1 (ferredoxin 1)
Protein type: Mitochondrial
UniProt: P00257
